Reaction class: C4a-C8x:O4a+*-*+N4x:N1b-N5x; N1a-N4x:*-C8x:C5a-C8y; N1b-N5x:*-*:C4a+C8y-C8x+C8y
KEGG reaction class RC00456 (atom-type changes at the reaction centre, the different atoms and the matched atoms)

Substrate-product pairs:
  IMP / 1-(5'-Phosphoribosyl)-5-formamido-4-imidazolecarboxamide

Reactions:
  IMP + H2O <=> 1-(5'-Phosphoribosyl)-5-formamido-4-imidazolecarboxamide (R01127)
